Glutamate metabolism in Plasmodium cynomolgi strain B
Subsystem of iAM_Pc455, a genome-scale metabolic model of Plasmodium cynomolgi strain B. It holds 6 reactions and 7 genes.
The model file names no subsystems; reactions are grouped by the subsystem or pathway that their identifiers have in BiGG, VMH, KEGG or MetaCyc, so a group may be only a fragment of its pathway.

1. Glutathione-disulfide reductase (NADP), chloroplast (GDR_nadp_h), EC 1.8.1.7
   Oxidized glutathione + H+ + NADPH <-> 2 Reduced glutathione + NADP+  (chloroplast)
   Genes: PCYB_073140 or PCYB_133740

2. Glutamine synthetase (GLNS), EC 6.3.1.2
   ATP + L-Glutamate + Ammonium -> ADP + L-Glutamine + H+ + Phosphate  (cytosol)
   Genes: PCYB_073020

3. Glutamate synthase  NADH2 (GLUSx), EC 1.4.1.14
   2-Oxoglutarate + L-Glutamine + H+ + NADH -> 2 L-Glutamate + NAD+  (cytosol)
   Genes: PCYB_132360

4. Glutamate dehydrogenase  NAD (GLUDxi), EC 1.4.1.3, 1.4.1.2, 1.4.1.4
   L-Glutamate + H2O + NAD+ <-> 2-Oxoglutarate + H+ + NADH + Ammonium  (cytosol)
   Genes: PCYB_012500

5. Glutamate dehydrogenase (NADP) (GLUDy), EC 1.4.1.13, 1.4.1.3, 1.4.1.4
   L-Glutamate + H2O + NADP+ <-> 2-Oxoglutarate + H+ + NADPH + Ammonium  (cytosol)
   Genes: (PCYB_132800 or PCYB_134020) or (PCYB_132800 or PCYB_134020)

6. Glutamate synthase (NADPH) (GLUSy), EC 1.4.1.13
   2-Oxoglutarate + L-Glutamine + H+ + NADPH -> 2 L-Glutamate + NADP+  (cytosol)
   Genes: PCYB_132360